Pathway figure: The Sec14-superfamily and the regulatory interface between phospholipid metabolism and membrane trafficking
Paper: The Sec14-superfamily and the regulatory interface between phospholipid metabolism and membrane trafficking. Carl J. Mousley, et al. Biochim Biophys Acta. ;1771(6):727-736. PMC2001170, F2
Candidate Homo sapiens genes, from OCR of the figure and alias matching: PLD3, SACM1L, PLD4, PLD6, PLD5, PLD2, CPT2, PLD1

Caption: ‘Bypass Sec14p’ mutants suppress sec14 defects. This schematic illustrates the various effects of ‘bypass Sec14p’ mutants on phospholipid metabolism. The identification of lipid metabolic/binding activities in the ‘bypass Sec14p’ collection demonstrate Sec14p regulates Golgi secretory function via control of lipid metabolism/membrane lipid content. One ultimate recipient of these regulatory effects is posited to be the adenosine diphosphate-ribosylation factor (ARF) cycle. Putative downstream targets of ‘bypass Sec14p’ mutants include the ARF-GAPs Gcs1p and Age2p. All ‘bypass Sec14p’ mutants require an active phospholipase D (PLD) to exert this distinguishing phenotype. Mutations in the structural genes for choline kinase (CKI1) and choline phosphate cytidylytransferase (PCT1) inhibit PtdCho production and reduce consumption of DAG into PtdCho biosynthesis. DAG and PtdCho are posited to represent ‘pro-secretory’ and ‘anti-secretory’ lipids, respectively, on the basis of their opposing effects on the activity of the pro-secretory Gcs1p/Age2p ARFGAP activities. Genetic disruption of the SAC1 gene, which encodes a phosphoinositide phosphatase, results in accumulation of PtdIns-4-P. PtdIns-4-P is categorized as a pro-secretory phospholipid and its synthesis in the Golgi complex is primarily catalyzed by the PtdIns 4-OK kinase Pik1p. Accessory proteins that modulate PtdIns-4-P signaling are not well characterized. One candidate is Kes1p, an oxysterol binding protein homolog. Genetic data identify Kes1p as either an inhibitor of PtdIns-4-P synthesis, an activator of PtdIns-4-P degradation, or a binding protein that limits PtdIns-4-P accessibility for pro-secretory signaling. Thus, Kes1p is a negative regulator of the Sec14p pathway. That PtdIns-4-P also regulates Kes1p function is also plausible.
